Summary of the final stage of moenomycin biosynthesis in S
MoeH5: a natural glycorandomizer from the moenomycin biosynthetic pathway. Bohdan Ostash, et al. Mol Microbiol. ;90(6):1324-1338. PMC3961715, F7

Summary of the final stage of moenomycin biosynthesis in S. ghanaensis.

Candidate Homo sapiens genes, from OCR of the figure and alias matching: ATP8A2, APRT, MFAP1, HMGN4, MMD
